Reaction: NAD+ + H2O + N6-(L-1,3-Dicarboxypropyl)-L-lysine <-> NADH + H+ + L-Glutamate + L-2-Aminoadipate 6-semialdehyde (SABIO-RK)

Arabidopsis thaliana: saccharopine dehydrogenase (NAD+, L-glutamate-forming) (EC 1.5.1.9), LKR/SDH (Q9SMZ4). Source: Characterization of the two saccharopine dehydrogenase isozymes of lysine catabolism encoded by the single composite AtLKR/SDH locus of Arabidopsis (PMID 11080311).
  - NAD+ + N6-(L-1,3-Dicarboxypropyl)-L-lysine + H2O => L-2-Aminoadipate 6-semialdehyde + L-Glutamate + H+ + NADH; rate law Michaelis-Menten; recombinant; pH 7, 30 °C; concentration(NAD+) 0.002 M, Km(N6-(L-1,3-Dicarboxypropyl)-L-lysine) 6.3e-05 ± 3.6e-06 M, concentration(N6-(L-1,3-Dicarboxypropyl)-L-lysine) 5e-06 to 0.002 M, concentration(unknown compound) 0.00033 mg/ml
  - N6-(L-1,3-Dicarboxypropyl)-L-lysine + H2O + NAD+ => L-Glutamate + H+ + L-2-Aminoadipate 6-semialdehyde + NADH; rate law Michaelis-Menten; recombinant; pH 9, 30 °C; concentration(unknown compound) 0.00033 mg/ml, concentration(N6-(L-1,3-Dicarboxypropyl)-L-lysine) 5e-06 to 0.002 M, concentration(NAD+) 0.002 M, Km(N6-(L-1,3-Dicarboxypropyl)-L-lysine) 3.5e-05 ± 7.2e-06 M
  - N6-(L-1,3-Dicarboxypropyl)-L-lysine + H2O + NAD+ => L-2-Aminoadipate 6-semialdehyde + NADH + L-Glutamate + H+; rate law Michaelis-Menten; recombinant; pH 7, 30 °C; concentration(unknown compound) 0.00033 mg/ml, Km(N6-(L-1,3-Dicarboxypropyl)-L-lysine) 0.00013 ± 1.22e-05 M, concentration(NAD+) 0.002 M, concentration(N6-(L-1,3-Dicarboxypropyl)-L-lysine) 5e-06 to 0.002 M
  - H2O + NAD+ + N6-(L-1,3-Dicarboxypropyl)-L-lysine => L-Glutamate + H+ + L-2-Aminoadipate 6-semialdehyde + NADH; rate law Michaelis-Menten; recombinant; pH 9, 30 °C; Km(N6-(L-1,3-Dicarboxypropyl)-L-lysine) 5e-05 ± 7e-07 M, concentration(NAD+) 0.002 M, concentration(N6-(L-1,3-Dicarboxypropyl)-L-lysine) 5e-06 to 0.002 M, concentration(unknown compound) 0.000333 mg/ml
  - N6-(L-1,3-Dicarboxypropyl)-L-lysine + NAD+ + H2O => H+ + L-2-Aminoadipate 6-semialdehyde + L-Glutamate + NADH; rate law Michaelis-Menten; recombinant; pH 7, 30 °C; concentration(NAD+) 3e-05 to 0.02 M, Km(NAD+) 0.000374 ± 6.24e-05 M, concentration(unknown compound) 0.00033 mg/ml, concentration(N6-(L-1,3-Dicarboxypropyl)-L-lysine) 0.002 M
  - NAD+ + N6-(L-1,3-Dicarboxypropyl)-L-lysine + H2O => H+ + L-2-Aminoadipate 6-semialdehyde + L-Glutamate + NADH; rate law Michaelis-Menten; recombinant; pH 9, 30 °C; Km(NAD+) 0.000698 ± 0.0002317 M, concentration(unknown compound) 0.00033 mg/ml, concentration(NAD+) 3e-05 to 0.02 M, concentration(N6-(L-1,3-Dicarboxypropyl)-L-lysine) 0.002 M
  - N6-(L-1,3-Dicarboxypropyl)-L-lysine + H2O + NAD+ => NADH + L-2-Aminoadipate 6-semialdehyde + L-Glutamate + H+; rate law Michaelis-Menten; recombinant; pH 7, 30 °C; concentration(N6-(L-1,3-Dicarboxypropyl)-L-lysine) 0.002 M, Km(NAD+) 0.000333 ± 3.27e-05 M, concentration(NAD+) 3e-05 to 0.02 M, concentration(unknown compound) 0.00033 mg/ml
  - N6-(L-1,3-Dicarboxypropyl)-L-lysine + NAD+ + H2O => NADH + L-Glutamate + L-2-Aminoadipate 6-semialdehyde + H+; rate law Michaelis-Menten; recombinant; pH 9, 30 °C; concentration(NAD+) 3e-05 to 0.02 M, Km(NAD+) 0.000759 ± 0.0001078 M, concentration(unknown compound) 0.000333 mg/ml, concentration(N6-(L-1,3-Dicarboxypropyl)-L-lysine) 0.002 M
Glycine max: saccharopine dehydrogenase (NAD+, L-glutamate-forming) (EC 1.5.1.9). Source: Purification and characterization of bifunctional lysine-ketoglutarate reductase/saccharopine dehydrogenase from developing soybean seeds (PMID 10859195).
  - NAD+ + H2O + N6-(L-1,3-Dicarboxypropyl)-L-lysine => L-2-Aminoadipate 6-semialdehyde + L-Glutamate + NADH + H+; tissue seed; rate law Michaelis-Menten; pH 8.5, 30 °C; concentration(NAD+) 0.002 M, concentration(N6-(L-1,3-Dicarboxypropyl)-L-lysine) 0 to 0.002 M, Km(N6-(L-1,3-Dicarboxypropyl)-L-lysine) 0.00077 M
Oryza sativa: saccharopine dehydrogenase (NAD+, L-glutamate-forming) (EC 1.5.1.9). Source: The enzymology of lysine catabolism in rice seeds--isolation, characterization, and regulatory properties of a lysine 2-oxoglutarate reductase/saccharopine dehydrogenase bifunctional polypeptide (PMID 9249048).
  - NAD+ + H2O + N6-(L-1,3-Dicarboxypropyl)-L-lysine => NADH + H+ + L-2-Aminoadipate 6-semialdehyde + L-Glutamate; tissue seed; pH 8.4, 30 °C; concentration(NAD+) 0.002 M, Km(N6-(L-1,3-Dicarboxypropyl)-L-lysine) 0.00013 ± 2.3e-05 M, concentration(N6-(L-1,3-Dicarboxypropyl)-L-lysine) 0 to 0.002 M
  - H2O + N6-(L-1,3-Dicarboxypropyl)-L-lysine + NAD+ => NADH + L-Glutamate + L-2-Aminoadipate 6-semialdehyde + H+; tissue seed; pH 8.4, 30 °C; Km(NAD+) 0.00049 ± 7.8e-05 M, concentration(NAD+) 0 to 0.002 M, concentration(N6-(L-1,3-Dicarboxypropyl)-L-lysine) 0.002 M
Sorghum bicolor: saccharopine dehydrogenase (NAD+, L-glutamate-forming) (EC 1.5.1.9). Source: Isolation and characterization of enzymes involved in lysine catabolism from sorghum seeds (PMID 15740075).
  - NAD+ + N6-(L-1,3-Dicarboxypropyl)-L-lysine + H2O => L-Glutamate + H+ + NADH + L-2-Aminoadipate 6-semialdehyde; tissue endosperm